# Mapkapk3 (mitogen-activated protein kinase-activated protein kinase 3)

Organism: Mus musculus
Source: PhosphoSitePlus kinase-substrate dataset
Notation: residue and position, then seven residues on each side, with modifiable residues in lower case

Substrates (1):
- Zfp36 (zinc finger protein 36): S52 RLTGRSTsLVEGRsC (in vivo); S178 HVLRQsIsFsGLPsG (in vivo)
